Automatic matches of the figure's words to Homo sapiens gene names (unchecked): IL1B, FGFR1, MTOR, FRS2
Automatic matches of the figure's words to Mus musculus gene names (unchecked): Fgfr1, Mtor, Frs2

Caption: Rapamycin inhibits the de-differentiation of vascular smooth muscle cells. Rapamycin suppresses the de-differentiation of vascular smooth muscle cells by inhibiting the activation of mTOR and S6K1, activating PI3K/AKT pathways, inhibiting PDGF pathway and the formation of FGFR-1/FRS2/mTOR complex. In addition, rapamycin inhibits the synthesis of hyaluronan through decreasing HAS and the secretion of VEGF. The solid lines with arrow and notation ↑ indicate increase or activation, and lines without arrows indicate decrease or suppression. VSMC, vascular smooth muscle cell; S6K1, ribosomal protein S6 kinase 1; mTOR, mammalian target of rapamycin; IFN-γ, interferon-γ; IL-1β, interleukin-1β; VEGF, vascular endothelial growth factor; RAPA, rapamycin; HAS, hyaluronan synthase; α-SMA, α-smooth muscle actin; SM-MHC, smooth muscle-myosin heavy chain; FGFR1, fibroblast growth factor receptor 1; FRS2, fibroblast growth factor receptor substrate 2; FGF, fibroblast growth factor; IGF, insulin-like growth factor; PDGF, platelet-derived growth factor.
Paper: Rapamycin: A Bacteria-Derived Immunosuppressant That Has Anti-atherosclerotic Effects and Its Clinical Application. Yandong Liu, et al. Front Pharmacol. 2018;9:1520. PMC6330346, F3
Pathway figure: Rapamycin inhibits the de-differentiation of vascular smooth muscle cells
